A biosynthetic gene cluster
Organism: Novosphingobium subterraneum (NCBI taxon 48936)
Biosynthetic class: ribosomal, RiPP
Locus: JRVC01000028.1, positions 16281-27234
Annotation: completeness unknown, quality questionable.

Genes, in cluster order
- NJ75_04136 (KHS42574.1): hypothetical protein
- NJ75_04137 (KHS42575.1): ECF-type sigma factor. predicted role: regulatory
- fecR (NJ75_04138, KHS42576.1): Fe2+-dicitrate sensor membrane component
- NJ75_04139 (KHS42577.1): TonB-dependent receptor. predicted role: transport
- NJ75_04140 (KHS42578.1): putative peptidase. predicted role: biosynthetic, additional; domains Peptidase_S9
- NJ75_04141 (KHS42579.1): asparagine synthase. predicted role: biosynthetic; domains Asn_synthase
- NJ75_04142 (KHS42580.1): hypothetical protein. predicted role: biosynthetic; domains Lasso_Fused_RRE, PF13471
- NJ75_04143 (KHS42581.1): hypothetical protein
- NJ75_04144 (KHS42582.1): GntR family transcriptional regulator. predicted role: regulatory

References: url:https://doi.org/10.1016/j.tetlet.2017.07.064

This cluster makes subterisin (MIBiG BGC0001786).

Compounds
- subterisin